# N,N-Dihydroxy-L-phenylalanine
KEGG compound C19715

Properties
- Formula: C9H11NO4
- Exact mass: 197.0688
- Mol weight: 197.19

Reactions
- N-Hydroxy-L-phenylalanine + Oxygen + [Reduced NADPH---hemoprotein reductase] <=> N,N-Dihydroxy-L-phenylalanine + [Oxidized NADPH---hemoprotein reductase] + H2O (R09580, EC 1.14.14.40)
- N,N-Dihydroxy-L-phenylalanine <=> (E)-Phenylacetaldoxime + CO2 + H2O (R09581, EC 1.14.14.40)

Pathways
- Cyanoamino acid metabolism (map00460)
- Metabolic pathways (map01100)
- Biosynthesis of secondary metabolites (map01110)

Cross-references
- PubChem: 135626183
